A lipid-related gene of Saccharomyces cerevisiae S288c (LIPID MAPS Proteome Database).

EC Number: 5.4.2.2
KEGG pathways: Amino sugar and nucleotide sugar metabolism; Biosynthesis of secondary metabolites; Galactose metabolism; Glycolysis / Gluconeogenesis; Metabolic pathways; Nucleotide sugar biosynthesis, glucose => UDP-glucose; Pentose phosphate pathway; Purine metabolism; Starch and sucrose metabolism
BioCyc pathways: UDP-glucose biosynthesis; dolichyl glucosyl phosphate biosynthesis; glycogen degradation
Reactome pathways: Disease; Galactose catabolism; Glucose metabolism; Glycogen breakdown (glycogenolysis); Glycogen storage diseases; Glycogen synthesis; Metabolism; Metabolism of carbohydrates; Myoclonic epilepsy of Lafora
GO function: magnesium ion binding (IEA); phosphoglucomutase activity (IMP)
GO process: UDP-glucose metabolic process (IGI); cellular calcium ion homeostasis (IMP); cellular cation homeostasis (IMP); galactose catabolic process (IMP); glucose 1-phosphate metabolic process (IMP); glucose 6-phosphate metabolic process (ISS); glucose metabolic process (IEA); glycogen biosynthetic process (IGI); trehalose biosynthetic process (IGI)
GO component: cytoplasm (IDA)
Domains: A-D-PHexomutase_C; A-D-PHexomutase_CS; A-D-PHexomutase_a/b/a-I; A-D-PHexomutase_a/b/a-I/II/III; A-D-PHexomutase_a/b/a-II; A-D-PHexomutase_a/b/a-III; Alpha-D-phosphohexomutase_SF

This is PGM2, phosphoglucomutase PGM2 (Saccharomyces cerevisiae S288c).